One subsystem of iCBG21FR (BioModels MODEL2102050001), a genome-scale metabolic model of Corynebacterium glutamicum ATCC 13032: 295 reactions and 267 genes (part 1 of 3).

1. 3-oxoadipyl-CoA thiolase, EC 2.3.1.174, 2.3.1.16
   3-Oxoadipyl-CoA + CoA → Succinyl-CoA + Acetyl-CoA  (cytosol)
   Genes: lcl_NC_006958_1_prot_WP_003859251_1_2275

2. Acetyl-CoA C-acetyltransferase, EC 2.3.1.9
   2 Acetyl-CoA ⇌ CoA + Acetoacetyl-CoA  (cytosol)
   Genes: lcl_NC_006958_1_prot_WP_003859251_1_2275

3. Acetyl-CoA C-acyltransferase (butanoyl-CoA) (r), EC 2.3.1.16, 2.3.1.9
   Butanoyl-CoA + Acetyl-CoA ⇌ CoA + 3-Oxohexanoyl-CoA  (cytosol)
   Genes: lcl_NC_006958_1_prot_WP_003859251_1_2275

4. Acetyl-CoA carboxylase, EC 6.4.1.2
   ATP + Bicarbonate + Acetyl-CoA → Phosphate + Malonyl-CoA + H+ + ADP  (cytosol)
   Genes: lcl_NC_006958_1_prot_WP_003863615_1_684 or (lcl_NC_006958_1_prot_WP_003863615_1_684 and lcl_NC_006958_1_prot_WP_011013915_1_808)

5. Malonyl-CoA-ACP transacylase, EC 2.3.1.86, 2.3.1.-, 2.3.1.85, 2.3.1.0, 2.3.1.39
   Acyl carrier protein + Malonyl-CoA ⇌ Malonyl-[acyl-carrier protein] + CoA  (cytosol)
   Genes: lcl_NC_006958_1_prot_WP_003859586_1_2138

6. N-acetylglutamate synthase, EC 2.3.1.1
   L-Glutamate + Acetyl-CoA → H+ + N-Acetyl-L-glutamate + CoA  (cytosol)
   Genes: lcl_NC_006958_1_prot_WP_011014333_1_1356

7. Acetylglutamate kinase, EC 2.7.2.8
   ATP + N-Acetyl-L-glutamate → ADP + N-Acetyl-L-glutamyl 5-phosphate  (cytosol)
   Genes: lcl_NC_006958_1_prot_WP_003858695_1_1357

8. N-acetyl-g-glutamyl-phosphate reductase, EC 1.2.1.38
   Phosphate + N-Acetyl-L-glutamate 5-semialdehyde + NADP+ ⇌ N-Acetyl-L-glutamyl 5-phosphate + H+ + NADPH  (cytosol)
   Genes: lcl_NC_006958_1_prot_WP_003858698_1_1355

9. Ornithine transacetylase, EC 2.3.1.35
   L-Glutamate + N2-Acetyl-L-ornithine ⇌ Ornithine + N-Acetyl-L-glutamate  (cytosol)
   Genes: lcl_NC_006958_1_prot_WP_011013814_1_664 or lcl_NC_006958_1_prot_WP_011014333_1_1356

10. Ornithine carbamoyltransferase, EC 2.1.3.3
   Carbamoyl phosphate + Ornithine ⇌ H+ + L-Citrulline + Phosphate  (cytosol)
   Genes: lcl_NC_006958_1_prot_WP_011014063_1_1003 or lcl_NC_006958_1_prot_WP_011014335_1_1359

11. Argininosuccinate synthase, EC 6.3.4.5
   ATP + L-Citrulline + L-Aspartate → AMP + N(omega)-(L-Arginino)succinate + H+ + Diphosphate  (cytosol)
   Genes: lcl_NC_006958_1_prot_WP_003858678_1_1361

12. Argininosuccinate lyase, EC 4.3.2.1
   N(omega)-(L-Arginino)succinate ⇌ Fumarate + L-Arginine  (cytosol)
   Genes: lcl_NC_006958_1_prot_WP_011014337_1_1362

13. Fumarase, EC 4.2.1.2
   H2O + Fumarate ⇌ L-Malate  (cytosol)
   Genes: lcl_NC_006958_1_prot_WP_003856814_1_978

14. (S)-Malate:(acceptor) oxidoreductase, EC 1.1.5.4
   L-Malate + FAD → Oxaloacetate + FADH2  (cytosol)
   Genes: lcl_NC_006958_1_prot_WP_011014814_1_1899

15. Aspartate transaminase, EC 2.6.1.1
   2-Oxoglutarate + L-Aspartate ⇌ L-Glutamate + Oxaloacetate  (cytosol)
   Genes: lcl_NC_006958_1_prot_WP_003862691_1_2717 or lcl_NC_006958_1_prot_WP_006285864_1_2478 or lcl_NC_006958_1_prot_WP_011014123_1_1070

16. Acetylornithine transaminase, EC 2.6.1.11
   2-Oxoglutarate + N2-Acetyl-L-ornithine ⇌ L-Glutamate + N-Acetyl-L-glutamate 5-semialdehyde  (cytosol)
   Genes: lcl_NC_006958_1_prot_WP_011014334_1_1358 or lcl_NC_006958_1_prot_WP_011015122_1_2318

17. Histidinol-phosphate transaminase, EC 2.6.1.9
   L-Glutamate + 3-(Imidazol-4-yl)-2-oxopropyl phosphate → 2-Oxoglutarate + L-Histidinol phosphate  (cytosol)
   Genes: lcl_NC_006958_1_prot_WP_011013481_1_218 or lcl_NC_006958_1_prot_WP_011014880_1_1993

18. Glutamate synthase (NADPH), EC 1.4.1.13
   2-Oxoglutarate + L-Glutamine + H+ + NADPH → 2 L-Glutamate + NADP+  (cytosol)
   Genes: lcl_NC_006958_1_prot_WP_011013686_1_471 or (lcl_NC_006958_1_prot_WP_011013453_1_183 and lcl_NC_006958_1_prot_WP_011013454_1_184)

19. Isoleucine transaminase, EC 2.6.1.42
   2-Oxoglutarate + L-Isoleucine ⇌ L-Glutamate + (S)-3-Methyl-2-oxopentanoate  (cytosol)
   Genes: lcl_NC_006958_1_prot_WP_011014956_1_2095

20. Leucine transaminase, EC 2.6.1.42, 2.6.1.67, 2.6.1.6
   L-Leucine + 2-Oxoglutarate ⇌ L-Glutamate + 4-Methyl-2-oxopentanoate  (cytosol)
   Genes: lcl_NC_006958_1_prot_WP_011014956_1_2095

21. Phosphoserine transaminase, EC 2.6.1.52
   L-Glutamate + 3-Phosphohydroxypyruvate → 2-Oxoglutarate + O-Phospho-L-serine  (cytosol)
   Genes: lcl_NC_006958_1_prot_WP_011013913_1_805

22. Isocitrate dehydrogenase (NADP), EC 1.1.1.42
   Isocitrate + NADP+ ⇌ 2-Oxoglutarate + NADPH + CO2  (cytosol)
   Genes: lcl_NC_006958_1_prot_WP_011013800_1_641

23. 2-oxoglutarate decarboxylase, EC 4.1.1.71
   2-Oxoglutarate + H+ + Thiamine diphosphate → Succinate semialdehyde-thiamin diphosphate anion + CO2  (cytosol)
   Genes: lcl_NC_006958_1_prot_WP_011013670_1_455

24. 2-succinyl-6-hydroxy-2,4-cyclohexadiene 1-carboxylate synthase
   Succinate semialdehyde-thiamin diphosphate anion + Isochorismate → Pyruvate + Thiamine diphosphate + 2-Succinyl-6-hydroxy-2,4-cyclohexadiene-1-carboxylate  (cytosol)
   Genes: lcl_NC_006958_1_prot_WP_011013670_1_455

25. O-succinylbenzoate-CoA synthase, EC 4.2.1.113
   2-Succinyl-6-hydroxy-2,4-cyclohexadiene-1-carboxylate → O-Succinylbenzoate + H2O  (cytosol)
   Genes: lcl_NC_006958_1_prot_WP_011013669_1_454

26. O-succinylbenzoate-CoA ligase, EC 6.2.1.26
   ATP + CoA + O-Succinylbenzoate → O-Succinylbenzoyl-CoA + AMP + Diphosphate  (cytosol)
   Genes: lcl_NC_006958_1_prot_WP_011013532_1_281 or lcl_NC_006958_1_prot_WP_011013660_1_439

27. Naphthoate synthase, EC 4.1.3.36
   O-Succinylbenzoyl-CoA → 1,4-Dihydroxy-2-naphthoate + CoA  (cytosol)
   Genes: lcl_NC_006958_1_prot_WP_003860502_1_451

28. 1,4-dihydroxy-2-naphthoate octaprenyltransferase
   All-trans-Octaprenyl diphosphate + 1,4-Dihydroxy-2-naphthoate → H+ + CO2 + Diphosphate + 2-Demethylmenaquinone 8  (cytosol)
   Genes: lcl_NC_006958_1_prot_WP_011013659_1_437

29. S-adenosylmethione:2-demthylmenaquinone methyltransferase (menaquinone 8)
   S-Adenosyl-L-methionine + H+ + 2-Demethylmenaquinone 8 → Menaquinol 8 + S-Adenosyl-L-homocysteine  (cytosol)
   Genes: lcl_NC_006958_1_prot_WP_011013674_1_459

30. 2-aceto-2-hydroxybutanoate synthase, EC 2.2.1.6
   Pyruvate + H+ + 2-Oxobutanoate → (S)-2-Aceto-2-hydroxybutanoate + CO2  (cytosol)
   Genes: lcl_NC_006958_1_prot_WP_011013388_1_98

31. Ketol-acid reductoisomerase (2-Acetolactate), EC 1.1.1.86
   H+ + (S)-2-Aceto-2-hydroxybutanoate + NADPH ⇌ (R)-2,3-Dihydroxy-3-methylpentanoate + NADP+  (cytosol)
   Genes: lcl_NC_006958_1_prot_WP_003854117_1_1236

32. Dihydroxy-acid dehydratase (2,3-dihydroxy-3-methylpentanoate), EC 4.2.1.9
   (R)-2,3-Dihydroxy-3-methylpentanoate → (S)-3-Methyl-2-oxopentanoate + H2O  (cytosol)
   Genes: lcl_NC_006958_1_prot_WP_003854128_1_1231 or lcl_NC_006958_1_prot_WP_051090343_1_452

33. Acetolactate synthase, EC 2.2.1.6
   2 Pyruvate + H+ → CO2 + (S)-2-Acetolactate  (cytosol)
   Genes: lcl_NC_006958_1_prot_WP_006286979_1_1235 or lcl_NC_006958_1_prot_WP_011013388_1_98 or (lcl_NC_006958_1_prot_WP_006286979_1_1235 and lcl_NC_006958_1_prot_WP_011014246_1_1234)

34. KARA1i
   H+ + (S)-2-Acetolactate + NADPH → (R)-2,3-Dihydroxy-3-methylbutanoate + NADP+  (cytosol)
   Genes: lcl_NC_006958_1_prot_WP_003854117_1_1236

35. Dihydroxy-acid dehydratase (2,3-dihydroxy-3-methylbutanoate), EC 4.2.1.9
   (R)-2,3-Dihydroxy-3-methylbutanoate → 3-Methyl-2-oxobutanoate + H2O  (cytosol)
   Genes: lcl_NC_006958_1_prot_WP_003854128_1_1231 or lcl_NC_006958_1_prot_WP_051090343_1_452

36. 2-isopropylmalate synthase, EC 2.3.3.13
   Acetyl-CoA + 3-Methyl-2-oxobutanoate + H2O → CoA + 3-Carboxy-3-hydroxy-4-methylpentanoate + H+  (cytosol)
   Genes: lcl_NC_006958_1_prot_WP_015439406_1_248

37. 2-isopropylmalate hydratase, EC 4.2.1.33
   2-Isopropylmaleate + H2O ⇌ 3-Carboxy-3-hydroxy-4-methylpentanoate  (cytosol)
   Genes: lcl_NC_006958_1_prot_WP_011014281_1_1274 and lcl_NC_006958_1_prot_WP_011014282_1_1275

38. Valine transaminase, EC 2.6.1.42, 2.6.1.6
   2-Oxoglutarate + L-Valine ⇌ L-Glutamate + 3-Methyl-2-oxobutanoate  (cytosol)
   Genes: lcl_NC_006958_1_prot_WP_011014956_1_2095

39. Histidinol phosphate transaminase, EC 2.6.1.9
   L-Glutamate + 3-(Imidazol-4-yl)-2-oxopropyl phosphate ⇌ 2-Oxoglutarate + L-Histidinol phosphate  (cytosol)
   Genes: lcl_NC_006958_1_prot_WP_011013481_1_218

40. Dihydrodipicolinate synthase
   Pyruvate + L-Aspartate 4-semialdehyde → H+ + 2,3-Dihydrodipicolinate + 2 H2O  (cytosol)
   Genes: lcl_NC_006958_1_prot_WP_011014792_1_1869 or lcl_NC_006958_1_prot_WP_011015276_1_2524

41. Dihydrodipicolinate reductase (NADPH), EC 1.3.1.26
   H+ + 2,3-Dihydrodipicolinate + NADPH → 2,3,4,5-Tetrahydrodipicolinate + NADP+  (cytosol)
   Genes: lcl_NC_006958_1_prot_WP_011014794_1_1871

42. 1-deoxy-D-xylulose 5-phosphate synthase, EC 2.2.1.7
   Glyceraldehyde 3-phosphate + Pyruvate + H+ → 1-deoxy-D-xylulose 5-phosphate + CO2  (cytosol)
   Genes: lcl_NC_006958_1_prot_WP_011014741_1_1801

43. 1-deoxy-D-xylulose reductoisomerase, EC 1.1.1.267
   1-deoxy-D-xylulose 5-phosphate + H+ + NADPH → 2-C-methyl-D-erythritol 4-phosphate + NADP+  (cytosol)
   Genes: lcl_NC_006958_1_prot_WP_011014825_1_1913

44. 2-C-methyl-D-erythritol 4-phosphate cytidylyltransferase, EC 2.7.7.60
   2-C-methyl-D-erythritol 4-phosphate + H+ + CTP → 4-(cytidine 5'-diphospho)-2-C-methyl-D-erythritol + Diphosphate  (cytosol)
   Genes: lcl_NC_006958_1_prot_WP_011015289_1_2537

45. 4-(cytidine 5'-diphospho)-2-C-methyl-D-erythritol kinase, EC 2.7.1.148
   ATP + 4-(cytidine 5'-diphospho)-2-C-methyl-D-erythritol → H+ + ADP + 2-phospho-4-(cytidine 5'-diphospho)-2-C-methyl-D-erythritol  (cytosol)
   Genes: lcl_NC_006958_1_prot_WP_011013967_1_884

46. 2-C-methyl-D-erythritol 2,4-cyclodiphosphate synthase, EC 4.6.1.12
   2-phospho-4-(cytidine 5'-diphospho)-2-C-methyl-D-erythritol → CMP + 2-C-methyl-D-erythritol 2,4-cyclodiphosphate  (cytosol)
   Genes: lcl_NC_006958_1_prot_WP_011015288_1_2536

47. 2C-methyl-D-erythritol 2,4 cyclodiphosphate dehydratase
   NADH + 2-C-methyl-D-erythritol 2,4-cyclodiphosphate → NAD+ + H2O + 1-hydroxy-2-methyl-2-(E)-butenyl 4-diphosphate  (cytosol)
   Genes: lcl_NC_006958_1_prot_WP_003857537_1_1911

48. 1-hydroxy-2-methyl-2-(E)-butenyl 4-diphosphate reductase (dmpp), EC 1.17.1.2
   NADH + 1-hydroxy-2-methyl-2-(E)-butenyl 4-diphosphate + H+ → NAD+ + H2O + Dimethylallyl diphosphate  (cytosol)
   Genes: lcl_NC_006958_1_prot_WP_004568094_1_994 or lcl_NC_006958_1_prot_WP_011014303_1_1318

49. Dimethylallyltranstransferase, EC 2.5.1.1
   Dimethylallyl diphosphate + Isopentenyl diphosphate → Geranyl diphosphate + Diphosphate  (cytosol)
   Genes: lcl_NC_006958_1_prot_WP_011013676_1_461 or lcl_NC_006958_1_prot_WP_011265892_1_2065

50. Geranyltranstransferase, EC 2.5.1.10
   Geranyl diphosphate + Isopentenyl diphosphate → Farnesyl diphosphate + Diphosphate  (cytosol)
   Genes: lcl_NC_006958_1_prot_WP_003856785_1_963 or lcl_NC_006958_1_prot_WP_011013676_1_461 or lcl_NC_006958_1_prot_WP_011015115_1_2310 or lcl_NC_006958_1_prot_WP_011265892_1_2065

51. Octaprenyl pyrophosphate synthase, EC 2.5.1.90
   Farnesyl diphosphate + 5 Isopentenyl diphosphate → All-trans-Octaprenyl diphosphate + 5 Diphosphate  (cytosol)
   Genes: lcl_NC_006958_1_prot_WP_011013676_1_461

52. Isopentenyl-diphosphate D-isomerase, EC 5.3.3.2
   Isopentenyl diphosphate ⇌ Dimethylallyl diphosphate  (cytosol)
   Genes: lcl_NC_006958_1_prot_WP_020948619_1_2188

53. 1-hydroxy-2-methyl-2-(E)-butenyl 4-diphosphate reductase (ipdp), EC 1.17.1.2
   NADH + H+ + 1-hydroxy-2-methyl-2-(E)-butenyl 4-diphosphate → Isopentenyl diphosphate + NAD+ + H2O  (cytosol)
   Genes: lcl_NC_006958_1_prot_WP_004568094_1_994 or lcl_NC_006958_1_prot_WP_011014303_1_1318

54. Undecaprenyl-diphosphate synthase
   Isopentenyl diphosphate + All trans Decaprenyl diphosphate → Undecaprenyl diphosphate + Diphosphate  (cytosol)
   Genes: lcl_NC_006958_1_prot_WP_011015010_1_2167

55. UDPDPS2
   Isopentenyl diphosphate + (E,E,E,E,E,E,E,Z,Z) Decaprenyl diphosphate → Undecaprenyl diphosphate + Diphosphate  (cytosol)
   Genes: lcl_NC_006958_1_prot_WP_011015010_1_2167

56. 2C-methyl-D-erythritol 2,4 cyclodiphosphate dehydratase
   Ferredoxin (reduced form 4:2) + H+ + 2-C-methyl-D-erythritol 2,4-cyclodiphosphate → H2O + 1-hydroxy-2-methyl-2-(E)-butenyl 4-diphosphate + Ferredoxin (oxidized form 4:2)  (cytosol)
   Genes: lcl_NC_006958_1_prot_WP_003857537_1_1911

57. L-lactate dehydrogenase, EC 1.1.1.27
   NADH + Pyruvate + H+ → L-Lactate + NAD+  (cytosol)
   Genes: lcl_NC_006958_1_prot_WP_011015483_1_2780

58. Pyruvate dehydrogenase, EC 1.2.1.51, 1.8.1.4, 1.2.4.1, 1.2.1.-, 2.3.1.12
   Pyruvate + NAD+ + CoA → NADH + Acetyl-CoA + CO2  (cytosol)
   Genes: lcl_NC_006958_1_prot_WP_042383473_1_2879 or (lcl_NC_006958_1_prot_WP_011014958_1_2098 and lcl_NC_006958_1_prot_WP_011014985_1_2132) or (lcl_NC_006958_1_prot_WP_011013602_1_357 and lcl_NC_006958_1_prot_WP_011014958_1_2098 and lcl_NC_006958_1_prot_WP_011014985_1_2132)

59. Acetyl-CoA ACP transacylase, EC 2.3.1.86, 2.3.1.-, 2.3.1.180, 2.3.1.41, 2.3.1.85, 2.3.1.179, 2.3.1.38
   Acyl carrier protein + Acetyl-CoA ⇌ Acetyl-ACP + CoA  (cytosol)
   Genes: lcl_NC_006958_1_prot_WP_003859586_1_2138

60. Citrate synthase, EC 2.3.3.16, 2.3.3.1, 2.3.3.3
   Acetyl-CoA + H2O + Oxaloacetate → H+ + Citrate + CoA  (cytosol)
   Genes: lcl_NC_006958_1_prot_WP_011013823_1_673 or lcl_NC_006958_1_prot_WP_011013914_1_806

61. Homoserine O trans acetylase, EC 2.3.1.31
   L-Homoserine + Acetyl-CoA ⇌ O Acetyl L homoserine + CoA  (cytosol)
   Genes: lcl_NC_006958_1_prot_WP_003862382_1_815 or lcl_NC_006958_1_prot_WP_011013793_1_630

62. Malate synthase, EC 2.3.3.9
   Acetyl-CoA + Glyoxylate + H2O → H+ + L-Malate + CoA  (cytosol)
   Genes: lcl_NC_006958_1_prot_WP_011015044_1_2212

63. Malate dehydrogenase, EC 1.1.1.299, 1.1.1.37
   L-Malate + NAD+ ⇌ NADH + Oxaloacetate + H+  (cytosol)
   Genes: lcl_NC_006958_1_prot_WP_011013798_1_638 or lcl_NC_006958_1_prot_WP_011015079_1_2263

64. Phosphoenolpyruvate carboxykinase (GTP), EC 4.1.1.32
   GTP + Oxaloacetate → GDP + Phosphoenolpyruvate + CO2  (cytosol)
   Genes: lcl_NC_006958_1_prot_WP_011015446_1_2735

65. 3-deoxy-D-arabino-heptulosonate 7-phosphate synthetase, EC 2.5.1.54
   H2O + Phosphoenolpyruvate + D-Erythrose 4-phosphate → 2-Dehydro-3-deoxy-D-arabino-heptonate 7-phosphate + Phosphate  (cytosol)
   Genes: lcl_NC_006958_1_prot_WP_003856581_1_2071 or lcl_NC_006958_1_prot_WP_011014031_1_962

66. 3-dehydroquinate synthase, EC 4.2.3.4
   2-Dehydro-3-deoxy-D-arabino-heptonate 7-phosphate → Phosphate + 3-Dehydroquinate  (cytosol)
   Genes: lcl_NC_006958_1_prot_WP_011014486_1_1576

67. 3-dehydroquinate dehydratase, irreversible, EC 4.2.1.10
   3-Dehydroquinate → 3-Dehydroshikimate + H2O  (cytosol)
   Genes: lcl_NC_006958_1_prot_WP_003860435_1_411

68. Shikimate dehydrogenase, EC 1.1.1.282, 1.1.1.25
   H+ + 3-Dehydroshikimate + NADPH ⇌ Shikimate + NADP+  (cytosol)
   Genes: lcl_NC_006958_1_prot_WP_011013640_1_412 or lcl_NC_006958_1_prot_WP_011014141_1_1099 or lcl_NC_006958_1_prot_WP_011014493_1_1584

69. Shikimate kinase, EC 2.7.1.71
   ATP + Shikimate → H+ + ADP + Shikimate 5-phosphate  (cytosol)
   Genes: lcl_NC_006958_1_prot_WP_011014487_1_1577

70. 3-phosphoshikimate 1-carboxyvinyltransferase, EC 2.5.1.19
   Phosphoenolpyruvate + Shikimate 5-phosphate ⇌ 5-O-(1-Carboxyvinyl)-3-phosphoshikimate + Phosphate  (cytosol)
   Genes: lcl_NC_006958_1_prot_WP_011013873_1_739

71. Enolase, EC 4.2.1.11
   D-Glycerate 2-phosphate ⇌ H2O + Phosphoenolpyruvate  (cytosol)
   Genes: lcl_NC_006958_1_prot_WP_003856756_1_947

72. Pyruvate kinase, EC 2.7.1.40
   Phosphoenolpyruvate + ADP + H+ → ATP + Pyruvate  (cytosol)
   Genes: lcl_NC_006958_1_prot_WP_011014873_1_1981 or lcl_NC_006958_1_prot_WP_011015482_1_2779

73. Pyruvate dehydrogenase (lipoamide), EC 1.2.4.1
   Pyruvate + Lipoamide + H+ → CO2 + S-Acetyldihydrolipoamide  (cytosol)
   Genes: lcl_NC_006958_1_prot_WP_011013602_1_357

74. Phosphoenolpyruvate carboxykinase, EC 4.1.1.49
   ATP + Oxaloacetate → Phosphoenolpyruvate + CO2 + ADP  (cytosol)
   Genes: lcl_NC_006958_1_prot_WP_011015446_1_2735

75. Malate dehydrogenase (menaquinone 8 as acceptor)
   Menaquinone 8 + L-Malate → Menaquinol 8 + Oxaloacetate  (cytosol)
   Genes: lcl_NC_006958_1_prot_WP_011014814_1_1899

76. Serine O-acetyltransferase, EC 2.3.1.30
   L-Serine + Acetyl-CoA ⇌ O-Acetyl-L-serine + CoA  (cytosol)
   Genes: lcl_NC_006958_1_prot_WP_006286028_1_2442

77. Cysteine synthase  Thiosulfate, EC 4.2.99.8, 2.5.1.47, 2.5.1.49
   Thiosulfate + Reduced thioredoxin + O-Acetyl-L-serine ⇌ Oxidized thioredoxin + L-Cysteine + Acetate + H+ + Sulfite  (cytosol)
   Genes: lcl_NC_006958_1_prot_WP_011265967_1_2441

78. Acetate kinase, EC 2.7.2.15, 2.7.2.1
   ATP + Acetate ⇌ ADP + Acetyl phosphate  (cytosol)
   Genes: lcl_NC_006958_1_prot_WP_003853648_1_2634 or lcl_NC_006958_1_prot_WP_003862874_1_2627

79. Succinyl-CoA:acetate CoA transferase, EC 2.8.3.18
   Acetate + Succinyl-CoA ⇌ Acetyl-CoA + Succinate  (cytosol)
   Genes: lcl_NC_006958_1_prot_WP_011015219_1_2448

80. Fumarate reductase / succinate dehydrogenase (irreversible) (periplasmic, membrane potential dissipating)
   Menaquinone 8 [cytosol] + 2 H+ [periplasm] + Succinate [cytosol] → Menaquinol 8 [cytosol] + Fumarate [cytosol] + 2 H+ [cytosol]
   Genes: lcl_NC_006958_1_prot_WP_003855465_1_361 and lcl_NC_006958_1_prot_WP_011013606_1_362 and lcl_NC_006958_1_prot_WP_011013607_1_363

81. Propanoyl-CoA: succinate CoA-transferase, EC 2.8.3.1
   Propanoyl-CoA + Succinate → Propionate (n-C3:0) + Succinyl-CoA  (cytosol)
   Genes: lcl_NC_006958_1_prot_WP_011015219_1_2448

82. Propionate kinase, EC 2.7.2.15
   ADP + Propanoyl phosphate ⇌ ATP + Propionate (n-C3:0)  (cytosol)
   Genes: lcl_NC_006958_1_prot_WP_003863055_1_2505

83. Succinyl-CoA synthetase (ADP-forming), EC 6.2.1.5
   ATP + CoA + Succinate ⇌ Succinyl-CoA + ADP + Phosphate  (cytosol)
   Genes: lcl_NC_006958_1_prot_WP_003863158_1_2444 and lcl_NC_006958_1_prot_WP_011265968_1_2445

84. O-succinylhomoserine lyase (L-cysteine), EC 2.5.1.48
   O-Succinyl-L-homoserine + L-Cysteine → L-Cystathionine + H+ + Succinate  (cytosol)
   Genes: lcl_NC_006958_1_prot_WP_011015127_1_2323 or lcl_NC_006958_1_prot_WP_011015376_1_2659

85. Cystathionine g lyase, EC 4.4.1.1
   L-Cystathionine + H2O → Ammonium + L-Cysteine + 2-Oxobutanoate  (cytosol)
   Genes: lcl_NC_006958_1_prot_WP_011015376_1_2659

86. Tryptophanase  L cysteine, EC 4.4.1.28, 4.4.1.1, 4.4.1.8
   H2O + L-Cysteine → Pyruvate + Ammonium + Hydrogen sulfide  (cytosol)
   Genes: lcl_NC_006958_1_prot_WP_011015376_1_2659

87. L-cysteine, EC 4.4.1.1, 4.2.1.22
   Hydrogen sulfide + L-Serine → H2O + L-Cysteine  (cytosol)
   Genes: lcl_NC_006958_1_prot_WP_011014907_1_2028

88. Cysteine synthase, EC 2.5.1.47, 2.5.1.65
   Hydrogen sulfide + O-Acetyl-L-serine → L-Cysteine + Acetate + H+  (cytosol)
   Genes: lcl_NC_006958_1_prot_WP_011265967_1_2441

89. Cysteine synthase, EC 2.5.1.47, 2.5.1.65
   Hydrogen sulfide + O-Acetyl-L-serine → L-Cysteine + Acetate + H+  (cytosol)
   Genes: lcl_NC_006958_1_prot_WP_011265967_1_2441

90. O-succinylhomoserine lyase (H2S), EC 2.5.1.48, 2.5.1.-
   Hydrogen sulfide + O-Succinyl-L-homoserine → H+ + L-Homocysteine + Succinate  (cytosol)
   Genes: lcl_NC_006958_1_prot_WP_011015376_1_2659

91. Cystathionine beta synthase, EC 4.2.1.22
   L-Serine + L-Homocysteine → L-Cystathionine + H2O  (cytosol)
   Genes: lcl_NC_006958_1_prot_WP_011014907_1_2028

92. Cystathionine b-lyase, EC 4.4.1.8
   L-Cystathionine + H2O → Pyruvate + Ammonium + L-Homocysteine  (cytosol)
   Genes: lcl_NC_006958_1_prot_WP_003854667_1_631 or lcl_NC_006958_1_prot_WP_011015029_1_2192

93. Homocysteine S-methyltransferase, EC 2.1.1.-, 2.1.1.10
   S-Adenosyl-L-methionine + L-Homocysteine → L-Methionine + S-Adenosyl-L-homocysteine + H+  (cytosol)
   Genes: lcl_NC_006958_1_prot_WP_011013645_1_418

94. Methionine adenosyltransferase, EC 2.5.1.6
   ATP + H2O + L-Methionine → S-Adenosyl-L-methionine + Diphosphate + Phosphate  (cytosol)
   Genes: lcl_NC_006958_1_prot_WP_003856000_1_1558

95. Uroporphyrinogen methyltransferase, EC 2.1.1.107
   2 S-Adenosyl-L-methionine + Uroporphyrinogen III → Dihydrosirohydrochlorin + 2 S-Adenosyl-L-homocysteine + H+  (cytosol)
   Genes: lcl_NC_006958_1_prot_WP_011014811_1_1896

96. Sirohydrochlorin dehydrogenase (NAD), EC 1.3.1.76
   Dihydrosirohydrochlorin + NAD+ → NADH + Sirohydrochlorin + H+  (cytosol)
   Genes: lcl_NC_006958_1_prot_WP_011014811_1_1896

97. Sirohydrochlorin ferrochelatase, EC 4.99.1.4
   Fe2+ + Sirohydrochlorin → 3 H+ + Siroheme  (cytosol)
   Genes: lcl_NC_006958_1_prot_WP_011014811_1_1896

98. SHCHD3
   Dihydrosirohydrochlorin + NAD+ → Sirohydrochlorin 2 + NADH + 2 H+  (cytosol)
   Genes: lcl_NC_006958_1_prot_WP_011014811_1_1896

99. SHCHF2
   Sirohydrochlorin 2 + Fe2+ → 2 H+ + Siroheme  (cytosol)
   Genes: lcl_NC_006958_1_prot_WP_011014811_1_1896

100. Methionine synthase, EC 2.1.1.13
   5-Methyltetrahydrofolate + L-Homocysteine → H+ + 5,6,7,8-Tetrahydrofolate + L-Methionine  (cytosol)
   Genes: lcl_NC_006958_1_prot_WP_003856473_1_2021 or lcl_NC_006958_1_prot_WP_011014411_1_1466

Subsystem: G cgb01110